a cis-delta5-C24:1-[acp] (cpd28462) in ModelSEED biochemistry

formula C38H70N3O9PR2S, charge 0; SMILES *[NH2+][C@@H](COP(=O)([O-])OCC(C)(C)[C@@H](O)C(=O)NCCC(=O)NCCSC(=O)CCC/C=C\CCCCCCCCCCCCCCCCCC)C(*)=O

Synonyms: a (5Z)-tetracos-5-enoyl-[acp]; cis-delta5-lignoceroyl-ACPs

MetaCyc cis-delta5-lignoceroyl-ACPs

Formed in:
- NADH + H+ + a trans-delta2-cis-delta5-C24:2-[acp] <=> NAD + a cis-delta5-C24:1-[acp] (rxn26577, EC 1.3.1.10)
Consumed in:
- Malonyl-acyl-carrierprotein- + a cis-delta5-C24:1-[acp] <=> CO2 + Holo-ACP-Synthases + a cis-delta7-3-oxo-C26:1-[acp] (rxn26619, EC 2.3.1.41)
- Malonyl-acyl-carrierprotein- + a cis-delta5-C24:1-[acp] <=> CO2 + ACP + a cis-delta7-3-oxo-C26:1-[acp] (rxn46076)